Target: AKR1D1
Organism: Homo sapiens
Identifier: P51857
Protein name: Aldo-keto reductase family 1 member D1

Regulation collected from pathway and interaction resources:
1. FOXP3 (Forkhead box protein P3) regulates transcription of AKR1D1 [HTRIdb; PMID 20554955]

Intercellular roles and location: intracellular